One subsystem of Bordbar2011_TissueSpecific-Hepatocyte_MetabolicNetwork (BioModels MODEL1111070001), a genome-scale metabolic model of Homo sapiens: 7 reactions and 4 genes.

1. 6-Phospho-D-gluconate transport in/out via proton symport
   6-Phospho-D-gluconate [cytoplasm] <-> 6-Phospho-D-gluconate [endoplasmic_reticulum]

2. CO2 transport, endoplasmic reticulum
   CO2 [cytoplasm] <-> CO2 [endoplasmic_reticulum]

3. glucose 6-phosphate endoplasmic reticular transport via diffusion
   D-Glucose 6-phosphate [cytoplasm] <-> D-Glucose 6-phosphate [endoplasmic_reticulum]
   Genes: NM_001467.3

4. H2O endoplasmic reticulum transport
   H2O [cytoplasm] <-> H2O [endoplasmic_reticulum]

5. phosphate transporter, endoplasmic reticulum
   H+ [cytoplasm] + Phosphate [cytoplasm] <-> H+ [endoplasmic_reticulum] + Phosphate [endoplasmic_reticulum]
   Genes: NM_001098486.1 or NM_006632.3 or NM_020309.2

6. Vesicular ATPase, endoplasmic reticulum
   ATP [cytoplasm] + H2O [cytoplasm] -> ADP [cytoplasm] + Phosphate [cytoplasm] + H+ [endoplasmic_reticulum]

7. lipid, flip-flop intracellular transport
   7alpha,12alpha-Dihydroxycholest-4-en-3-one [cytoplasm] <-> 7alpha,12alpha-Dihydroxycholest-4-en-3-one [endoplasmic_reticulum]

Genes: NM_001467.3, NM_001098486.1, NM_006632.3, NM_020309.2

Subsystem: Transport, Endoplasmic Reticular